# FAP: miRNA and adipogensis
Organism: Homo sapiens
SIGNOR pathway: SIGNOR-FMAA

Causal relations, from stimulus to outcome:
1. CEBPB (CCAAT/enhancer-binding protein beta) up-regulates Adipogenesis (phenotype) (indirect).
  Evidence (PMID 11884404): Overexpression and ribozyme-mediated targeting of transcriptional coactivators CREB-binding protein and p300 revealed their indispensable roles in adipocyte differentiation through the regulation of peroxisome proliferator-activated receptor gamma.
  Evidence (PMID 25451943; Mus musculus, 3T3-L1 cell): Adipogenesis is controlled by a transcriptional cascade composed of a large number of transcriptional factors, among which CCAAT/enhancer-binding protein (C/EBP) β plays an essential role.
2. CEBPB up-regulates the quantity of PPARG by transcriptional regulation.
  Evidence (PMID 16431920; Mus musculus): These data suggest that c/CEBP beta activates a single unified pathway of adipogenesis involving its stimulation of PPARgamma expression, which then activates C/EBP alpha expression by dislodging HDAC1 from the promoter for degradation in the proteasome
  Evidence (PMID 7557387; Mus musculus): Induction of C/EBP beta DNA-binding activity in NIH-3T3 beta 2 cells exposed to dexamethasone in the presence of insulin and fetal bovine serum activates the expression of an adipocyte-specific nuclear hormone receptor, PPAR gamma, that stimulates the conversion of these fibroblasts into committed preadipocytes
3. SPI1 (Transcription factor PU.1) increases the expression of SPI1 by transcriptional regulation (indirect).
  Evidence (PMID 15767686; Homo sapiens): These data suggest that a potential positive autoregulatory loop mediated through an upstream regulatory element is essential for proper PU.1 gene expression.These data demonstrate that PU.1 protein is in a complex binding to a site within the kb −14 URE, suggesting that autoregulation through this region might be important for expression of PU.1.
4. SPI1 increases the expression of miR-34 (microRNA) by transcriptional regulation (indirect).
  Evidence (PMID 21986534; Mus musculus): We revealed that TNFα treatment results in the up-regulation of miR-155 through the NFκB pathway in 3T3-L1 cells.
5. miR-29b (microRNA) represses the expression of DNMT3A by post transcriptional regulation.
  Evidence (PMID 28255176; Bos taurus): Target prediction analysis revealed that ZNF423 was a potential target of bta-miR-23a. Dual-luciferase reporter assay revealed that bta-miR-23a directly targeted the 3′-UTR of ZNF423.
6. miR-23a (microRNA) down-regulates the quantity of GLS by post transcriptional regulation.
  Evidence (PMID 20060380; Mus musculus): These results suggest that miR-27a would suppress adipocyte differentiation through targeting PPARgamma and thereby down-regulation of miR-27a might be associated with adipose tissue dysregulation in obesity.
7. miR-23a (microRNA) down-regulates the quantity of ZNF423 by post transcriptional regulation.
  Evidence (PMID 19800867; Homo sapiens): These results suggest that the anti-adipogenic effect of miR-27b in hMADS cells is due, at least in part, to suppression of PPARgamma.
8. miR-23b (microRNA) down-regulates the quantity of GLS by post transcriptional regulation.
  Evidence (PMID 21135128; Mus musculus): MiR-130 reduces adipogenesis by repressing PPARγ biosynthesis and suggest that perturbations in this regulation is linked to human obesity.
9. miR-199a (microRNA) up-regulates the activity of RPS6.
  Evidence (PMID 21986534; Mus musculus): This overexpression of miR-155 may suppress the expression of C/EBPβ and CREB by directly targeting their 3' untranslated regions (3' UTRs)
10. PPARG (Peroxisome proliferator-activated receptor gamma) up-regulates Adipogenesis (phenotype) (indirect).
  Evidence (PMID 16150867; Mus musculus): Adipocyte differentiation is regulated largely through the actions of the peroxisome proliferator-activated receptor (PPAR) gamma nuclear receptor
11. PPARG represses the expression of GLS by transcriptional regulation (indirect).
  Evidence (PMID 33754076; Homo sapiens, naive T-lymphocyte): Furthermore, the protein level of the rate-limiting enzyme GLS1 but not GLUD1, GOT1, or GPT2 was consistently reduced by PPARγ agonists
12. PPARG represses the expression of NfKb-p65/p50 (complex) (indirect).
  Evidence (PMID 17681149; Homo sapiens, macrophage): Transcriptional repression of inflammatory response genes occurs by negative interference of PPARg with the nuclear factor kB (NF-kB), signal transducer and activator of transcription (STAT), and activating protein 1 (AP-1) signaling pathways
13. ZNF423 (Zinc finger protein 423) up-regulates the activity of Adipogenesis (phenotype) (indirect).
  Evidence (PMID 20200519; Mus musculus, 3T3-L1 cell): Ectopic expression of Zfp423 in non-adipogenic NIH 3T3 fibroblasts robustly activates expression of Pparg in undifferentiated cells and permits cells to undergo adipocyte differentiation under permissive conditions. Short hairpin RNA (shRNA)-mediated reduction of Zfp423 expression in 3T3-L1 cells blunts preadipocyte Pparg expression and diminishes the ability of these cells to differentiate.
14. NfKb-p65/p50 (complex: NFKB1, RELA) increases the expression of TNF by transcriptional regulation (indirect).
  Evidence (PMID 20219869; Homo sapiens, skeletal muscle): Once in the nucleus, NF-kB can induce the transcription of iNOS, TNF-alpha, and IL-1, which may then promote further NF-kB activation, as well as elevate the expression of other inflammatory mediators such as CCL2 and IL-6.
15. TNF (Tumor necrosis factor) down-regulates Adipogenesis (phenotype) (indirect).
  Evidence (PMID 21514273; Homo sapiens; via a ?-catenin-dependent pathway): Tumor necrosis factor-? (TNF-alpha) Is known to suppress adipocyte differentiation via a Beta-catenin-dependent pathway.
16. TNF up-regulates the activity of NfKb-p65/p50 (complex) (indirect).
  Evidence (PMID 8530143; Homo sapiens): Data from our laboratory demonstrate that the TNF signal transduction pathway-mediating NF-kappa B activation involves two phospholipases, a phosphatidylcholine-specific phospholipase C (PC-PLC) and an endosomal acidic sphingomyelinase (aSMase). The aSMase activation by TNF is secondary to the generation of 1,2-diacylglycerol (DAG) produced by a TNF-responsive PC-PLC. SMase and its product ceramide induce degradation of the NF-kappa B inhibitor I kappa B as well as NF-kappa B activation.

Genes: CEBPB, DNMT3A, GLS, NFKB1, PPARG, RELA, RPS6, SPI1, TNF, ZNF423